# histone RNA hairpin-binding protein
KEGG ortholog K18710
Symbol: SLBP

Functional classification:
- KEGG Orthology (KO) > Brite Hierarchies > Protein families: genetic information processing > Messenger RNA biogenesis
- Messenger RNA biogenesis > Eukaryotic type > mRNA processing factors > 3' end processing > U7-dependent histone pre-mRNA processing factors

Genes in model organisms:
- Homo sapiens (human): SLBP
- Mus musculus (house mouse): Slbp, Gm8396
- Drosophila melanogaster (fruit fly): Slbp
- Caenorhabditis elegans (nematode): cdl-1
- Rattus norvegicus (rat): Slbp
- Danio rerio (zebrafish): slbp, slbp2

Cross-references:
- GO: 0071207 0071208

References:
- Zheng L et al. Phosphorylation of stem-loop binding protein (SLBP) on two threonines triggers degradation of SLBP, the sole cell cycle-regulated factor required for regulation of histone mRNA processing, at the end of S phase. Mol Cell Biol 23:1590-601 (2003) PMID:12588979
